IRF3 (Homo sapiens): relations recorded in Comparative Toxicogenomics Database
This database curates links between chemicals and genes. Its gene-to-gene pairs are inferred by rule, often only because both genes are linked to the same chemical, so the cited papers may not show a direct effect.

IRF3 controls expression of IFNB1 [PMID 11244049, 20627800, 26861016]; ISG15 [PMID 32796029]; OCLN [PMID 22906770]; TP63 [PMID 21466819].
IRF3 has its expression controlled by AHR [PMID 17900530]; CYP1A1 [PMID 17900530].
IRF3 has its state changed by MIR29A [PMID 36174668]; TP53 [PMID 18779317].
IRF3 is affected by 2,3',4,4',5-Pentachlorobiphenyl [PMID 22906770]; 2,3,7,8-tetrachlorodibenzodioxine [PMID 17900530]; Delta(9)-tetrahydrocannabinol [PMID 29691375, 32244040]; N(alpha)-methyl-L-tryptophan [PMID 31054353]; N-methyl-4-phenylpyridinium [PMID 36174668]; Phytolaccoside E [PMID 36460195]; Selenium [PMID 19244175]; acrolein [PMID 32699268]; all-trans-retinoic acid [PMID 23724009]; alpha-pinene [PMID 32699268]; aristolochic acid A [PMID 33212167]; benzo[a]pyrene [PMID 30157460]; benzo[e]pyrene [PMID 30157460]; butan-1-ol [PMID 29432896]; cadmium atom [PMID 33040242]; cannabidiol [PMID 32244040]; coumarin [PMID 35688186]; ethanol [PMID 29432896]; gemcitabine [PMID 17039268]; hydroxychloroquine [PMID 25321315]; ivermectin [PMID 32959892]; lipopolysaccharide [PMID 22906770, 32244040]; metformin [PMID 29309887]; methapyrilene [PMID 30157460]; microcystin-LR [PMID 36435412].
IRF3 is affected by nickel dichloride [PMID 21466819]; ozone [PMID 32699268]; paclitaxel [PMID 29309887]; paracetamol [PMID 21420995]; poly(I:C) [PMID 16399790, 18779317, 25780039, 32244040, 36958387]; quercetin [PMID 21632981]; sunitinib [PMID 31533062]; valproic acid [PMID 29154799]; volatile organic compound [PMID 32699268].
IRF3 is in a complex with AHR; RELB.